Pathway figure: Pathway annotated in aMAZE (source: ) for the tryptophan biosynthesis in yeast
Paper: Metabolic PathFinding: inferring relevant pathways in biochemical networks. Didier Croes, et al. Nucleic Acids Res. 2005 Jul 1;33(Web Server issue):W326-W330. PMC1160198, F2
